L-Threonine
KEGG compound C00188
Also called: 2-Amino-3-hydroxybutyric acid

Properties
Formula: C4H9NO3
Exact mass: 119.0582
Mol weight: 119.12

Reactions
L-Threonine <=> Glycine + Acetaldehyde (R00751, EC 4.1.2.48, 4.1.2.5)
L-Threonine <=> 2-Oxobutanoate + Ammonia (R00996, EC 4.3.1.19)
L-Threonine + NAD+ <=> L-2-Amino-3-oxobutanoic acid + NADH + H+ (R01465, EC 1.1.1.103)
O-Phospho-L-homoserine + H2O <=> L-Threonine + Orthophosphate (R01466, EC 4.2.3.1)
L-Threonine <=> D-Threonine (R01467, EC 5.1.1.6)
ATP + L-Threonine + tRNA(Thr) <=> AMP + Diphosphate + L-Threonyl-tRNA(Thr) (R03663, EC 6.1.1.3)
L-Threonine + ATP <=> L-Threonine O-3-phosphate + ADP (R06531, EC 2.7.1.177)
L-Threonine + Fluoroacetaldehyde <=> Acetaldehyde + 4-Fluoro-L-threonine (R07247, EC 2.2.1.8)
7-Mercaptoheptanoic acid + L-Threonine + ATP <=> 7-Mercaptoheptanoylthreonine + ADP + Orthophosphate (R08323)
L-Threonine + ATP + HCO3- + H+ <=> L-Threonylcarbamoyladenylate + Diphosphate + H2O (R10463, EC 2.7.7.87)
C20914 + L-Threonine <=> C20915 (R10888)
Tabtoxin + H2O <=> Tabtoxinine-beta-lactam + L-Threonine (R10891, EC 3.4.-.-)
ATP + Tabtoxinine-beta-lactam + L-Threonine <=> ADP + Orthophosphate + Tabtoxin (R10892, EC 6.3.2.-)
ATP + L-Threonine <=> Diphosphate + (L-Threonyl)adenylate (R12772, EC 6.2.1.70)
ATP + L-Threonine + Peptidyl-carrier protein <=> AMP + Diphosphate + L-Threonyl-[L-threonyl-carrier protein] (R12774, EC 6.2.1.70)

Pathways
Glycine, serine and threonine metabolism (map00260)
Monobactam biosynthesis (map00261)
Valine, leucine and isoleucine biosynthesis (map00290)
D-Amino acid metabolism (map00470)
Porphyrin metabolism (map00860)
Aminoacyl-tRNA biosynthesis (map00970)
Biosynthesis of plant secondary metabolites (map01060)
Metabolic pathways (map01100)
Biosynthesis of secondary metabolites (map01110)
Microbial metabolism in diverse environments (map01120)
Biosynthesis of amino acids (map01230)
ABC transporters (map02010)
Protein digestion and absorption (map04974)
Mineral absorption (map04978)

Modules
Threonine biosynthesis, aspartate => homoserine => threonine (M00018)
Isoleucine biosynthesis, threonine => 2-oxobutanoate => isoleucine (M00570)

Classification
Compounds with biological roles > Peptides > Amino acids > Common amino acids

Comment
Same as: D00041

Cross-references
CAS: 72-19-5
PubChem: 3488
ChEBI: 16857
KNApSAcK: C00001394
PDB-CCD: THR[PDBj]
J-GLOBAL: J21.883I
